MNXR104353: Serine transport (Na, H coupled)

Reaction: PMF [side 1] + 2 Na(+) [side 2] + L-serine [side 2] = PMF [side 2] + 2 Na(+) [side 1] + L-serine [side 1]
Mass and charge balanced. Transport between compartments.
Compounds:
- PMF (MNXM01; mnx:PMF), H, charge 1, SMILES [H+]
- Na(+) (MNXM27; chebi:29101), Na, charge 1, SMILES [Na+]
- L-serine (MNXM737787; chebi:33384), C3H7NO3, charge 0, SMILES [NH3+][C@@H](CO)C(=O)[O-]

The same reaction in each source database:
- BiGG SERtN1 (Serine transport (Na, H coupled)): 2 Sodium [cytosol] + L-Serine [cytosol] + H+ [extracellular] = H+ [cytosol] + 2 Sodium [extracellular] + L-Serine [extracellular]
- VMH SERtN1: h [cytosol] + 2 Sodium [extracellular] + L-serine [extracellular] => h [extracellular] + 2 Sodium [cytosol] + L-serine [cytosol]
